MNXR158933: reaction in the MetaNetX namespace

Reaction: (3R)-3-hydroxyhexanoyl-[acp] = Trans hex-2-enoyl-[acp] + H2O
Not balanced or not checked.
Compounds:
- (3R)-3-hydroxyhexanoyl-[acp] (MNXM1093088; biggM:h3hacp)
- Trans hex-2-enoyl-[acp] (MNXM1094156; biggM:t2eacp)
- H2O (WATER; mnx:WATER), H2O, charge 0, SMILES [H]O[H]

The same reaction in each source database:
- BiGG HT2H: H2O H2O + Trans hex-2-enoyl-[acp] = (3R)-3-hydroxyhexanoyl-[acp]
